Pathway: tRNA-queuosine biosynthesis
Organism: Coxiella burnetii (strain RSA 493 / Nine Mile phase I)

Class: tRNA modification

Member: S-adenosylmethionine:tRNA ribosyltransferase-isomerase, gene queA (CBU_1201), UniProt Q83CC6, EC 2.4.99.17
  7-aminomethyl-7-carbaguanosine(34) in tRNA + S-adenosyl-L-methionine = epoxyqueuosine(34) in tRNA + adenine + L-methionine + 2 H(+) [RHEA:32155]
  Location: Cytoplasm
  Evidence for the pathway: by sequence model
Member: NADPH-dependent 7-cyano-7-deazaguanine reductase, gene queF (CBU_0151), UniProt Q83F02, EC 1.7.1.13
  7-aminomethyl-7-carbaguanine + 2 NADP(+) = 7-cyano-7-carbaguanine + 2 NADPH + 3 H(+) [RHEA:13409]
  Location: Cytoplasm
  Evidence for the pathway: by sequence model
